Differentiation of iTreg cells following ubiquitination and degradation of ACLY by KLHL25 (Human)
GO-CAM causal activity model. Organism: Homo sapiens.
Gene products: ACLY, KLHL25

Activities in causal order:
1. ubiquitin-like ligase-substrate adaptor activity, enabled by KLHL25 [direct assay: PMID 27664236, PMID 34491895]
   input: ACLY [PMID 27664236, PMID 34491895]
   part of: ubiquitin-dependent protein catabolic process (part of positive regulation of fatty acid oxidation (part of positive regulation of CD4-positive, CD25-positive, alpha-beta regulatory T cell differentiation)) [PMID 27664236, PMID 34491895]
   indirectly negatively regulates (-) step 2 (ACLY ATP citrate synthase activity) [direct assay: PMID 27664236, PMID 34491895]

2. ATP citrate synthase activity, enabled by ACLY [direct assay: PMID 19286649]
   occurs in: cytosol [PMID 9116495]
   part of: fatty acid biosynthetic process [PMID 19286649]